Drug: Amadinone acetate (USAN)
KEGG drug D02881

Properties
  Formula: C22H27ClO4
  Exact mass: 390.1598
  Mol weight: 390.90

Efficacy
  Progesterone receptor agonist

Targets
  NR3C3 (PGR)

Classification
  Target-based classification of drugs > Nuclear receptors > Estrogen like receptors > 3-Ketosteroid receptor > NR3C3 (PGR)

Comment
  Progestin

Cross-references
  CAS: 22304-34-3
  PubChem: 17397038
  LigandBox: D02881
  NIKKAJI: J11.412J
